A biosynthetic gene cluster
Organism: Streptomyces nodosus (NCBI taxon 40318)
Biosynthetic class: NRPS, Type I (thioesterases AJE43574.1 (Type II), AJE43576.1 (Type I); release by macrolactonization); PKS, Type II arylpolyene
Locus: CP009313, positions 6444689-6510581. Evidence linking the locus to the compound: In vitro expression [doi:10.1039/D4OB00178H]
Annotation: completeness complete, quality questionable.

Annotated genes
- AJE43576.1: Non-ribosomal peptide synthetase
- AJE44530.1: non-ribosomal peptide synthetase
- AJE43577.1: Non-ribosomal peptide synthetase
- AJE43587.1: 3-oxoacyl-ACP synthase
- AJE44529.1: methylaspartate mutase S subunit
- AJE43565.1: methylaspartate mutase E subunit
- AJE43566.1: flavin reductase
- AJE43567.1: monooxygenase
- AJE43568.1: ABC transporter permease
- AJE43569.1: O methyltransferase
- AJE43570.1: ABC transporter permease
- AJE43571.1: ABC transporter ATP binding protein
- AJE43572.1: hypothetical protein
- AJE43573.1: hypothetical protein
- AJE43574.1: Thioesterase
- AJE43575.1: cytochrome P450
- AJE43578.1: phytoene dehydrogenase
- AJE43579.1: isomerase
- AJE43580.1: 3-oxoacyl-ACP reductase
- AJE43581.1: 3-hydroxyacyl ACP dehydratase
- AJE43582.1: 3-hydroxyacyl ACP dehydratase
- AJE43583.1: Acyl carrier protein
- AJE43584.1: 3-oxoacyl-ACP synthase
- AJE43585.1: hypothetical protein, putative thioesterase
- AJE44536.1: Hydrolase
- AJE43586.1: 3-oxoacyl-ACP synthase
- AJE43588.1: 3-oxoacyl-ACP synthase
- AJE43589.1: polyketide synthase acyl carrier protein
- AJE43590.1: cytochrome P450
- AJE43591.1: protein MbtH
- AJE44537.1: LuxR transcriptional regulator

Assembly line
Module Module 1 on AJE43577.1 (NRPS type1): condensation (Starter) - adenylation selecting L-Thr [NMR [doi:10.1039/d4ob00178h]] - PCP. incorporates L-Thr
Module Module 2 on AJE43577.1 (NRPS type1): condensation (LCL) - adenylation selecting L-Ala [NMR [doi:10.1039/d4ob00178h]] - PCP. incorporates L-Ala
Module Module 3 on AJE43577.1 (NRPS type1): condensation (LCL) - adenylation selecting β-methyl-L-Asp [NMR [doi:10.1039/d4ob00178h]] - PCP (beta-branching). inactive; incorporates β-methyl-L-Asp
Module Module 4 on AJE43577.1 (NRPS type1): condensation (LCL) - adenylation selecting Gly [NMR [doi:10.1039/d4ob00178h]] - epimerase - PCP. incorporates Gly
Module Module 5 on AJE44530.1 (NRPS type1): condensation (DCL) - adenylation selecting β-hydroxy-L-Phe [NMR [doi:10.1039/d4ob00178h]] - PCP. incorporates β-hydroxy-L-Phe
Module Module 6 on AJE44530.1 (NRPS type1): condensation (LCL) - adenylation selecting L-Pro [NMR [doi:10.1039/d4ob00178h]] - PCP. incorporates L-Pro
Module Module 7 on AJE44530.1 (NRPS type1): condensation (LCL) - adenylation selecting L-Tyr [NMR [doi:10.1039/d4ob00178h]] - PCP. incorporates O-methyl-β-hydroxy-L-Tyr
Module Module 8 on AJE44530.1 (NRPS type1): condensation (LCL) - adenylation selecting L-Trp [NMR [doi:10.1039/d4ob00178h]] - epimerase - PCP. incorporates D-Trp
Module Module 9 on AJE43576.1 (NRPS type1): condensation (DCL) - adenylation selecting Gly [NMR [doi:10.1039/d4ob00178h]] - PCP. inactive; incorporates (S)-α-hydroxy-Gly
Module Module 10 on AJE43576.1 (NRPS type1): condensation (LCL) - adenylation selecting L-Leu [NMR [doi:10.1039/d4ob00178h]] - epimerase - PCP. incorporates D-Leu
Module Module 11 on AJE43576.1 (NRPS type1): condensation (DCL) - adenylation selecting L-Leu - PCP. incorporates β-hydroxy-l-Leu

References: doi:10.1039/D4OB00178H, doi:10.1039/d4ob00178h

This cluster makes Oxy-skyllamycin (MIBiG BGC0003288).

Compounds
- Oxy-skyllamycin: C75H94N12O21, 1498.6656 Da; SMILES O=C(/C=C/C1=CC=CC=C1C2C(C)O2)N[C@H](C(N[C@H](C(N[C@@H]([C@@H](C(O)=O)C)C(NCC(N[C@H]3[C@H](C4=CC=CC=C4)O)=O)=O)=O)C)=O)[C@H](OC([C@@H](NC([C@@H](NC([C@@H](NC([C@H](NC([C@H]([C@@H](O)C5=CC=C(C=C5)OC)NC([C@@H]6CCCN6C3=O)=O)=O)CC7=CNC8=C7C=CC=C8)=O)O)=O)CC(C)C)=O)[C@@H](O)C(C)C)=O)C; structure evidence: NMR [doi:10.1039/D4OB00178H]; MS/MS [doi:10.1039/D4OB00178H]; Mass spectrometry [doi:10.1039/D4OB00178H]